# Acetylglutamate kinase (argB, b3959, UniProt P0A6C8); also called N-acetyl-L-glutamate 5-phosphotransferase, NAG kinase, AGK

Organism: Escherichia coli K-12 MG1655
EC: 2.7.2.8
Location: Cytoplasm (Probable)
General function: Involved in acetylglutamate kinase activity
Specific function: ATP + N-acetyl-L-glutamate = ADP + N-acetyl-L- glutamate 5-phosphate

## Reactions
N-Acetylglutamic acid + Adenosine triphosphate => Adenosine diphosphate + N-Acetyl-L-glutamyl 5-phosphate + ADP

## Metabolites
Adenosine triphosphate; ADP; N-Acetyl-L-alanine; N-Acetyl-L-glutamyl 5-phosphate; N-Acetylglutamic acid

## Gene Ontology
Component: cell part; cytoplasm; intracellular part
Function: acetylglutamate kinase activity; catalytic activity; kinase activity; transferase activity; transferase activity, transferring phosphorus-containing groups
Process: arginine biosynthetic process; arginine metabolic process; cellular amino acid and derivative metabolic process; cellular amino acid biosynthetic process; cellular amino acid metabolic process; cellular metabolic process; glutamine family amino acid metabolic process; metabolic process

## References
PMID 8265357, PMID 9278503, PMID 10393305, PMID 12875848, PMID 16738553, PMID 14623187, PMID 2851495, PMID 12005432